Reaction catalysed:
- beta-D-Manp-(1->2)-beta-D-Manp-(1->2)-D-Manp + H2O = beta-D-mannopyranosyl-(1->2)-D-mannopyranose + alpha-D-mannopyranose
Rhea reactions: beta-D-Manp-(1->2)-beta-D-Manp-(1->2)-D-Manp + H2O = beta-D-mannopyranosyl-(1->2)-D-mannopyranose + alpha-D-mannopyranose (RHEA:49448)

This is EC 3.2.1.197, beta-1,2-mannosidase.
Class: Hydrolases (EC 3.-.-.-) > Glycosylases (EC 3.2.-.-) > Glycosidases, i.e. enzymes hydrolyzing O- and S-glycosyl compounds (EC 3.2.1.-)
Comments:
- The enzyme, characterized from multiple bacterial species, catalyzes the hydrolysis of terminal, non-reducing D-mannose residues from beta-1,2-mannotriose and beta-1,2-mannobiose.
- The mechanism involves anomeric inversion, resulting in the release of alpha-D-mannopyranose.
- Activity with beta-1,2-mannotriose or higher oligosaccharides is higher than that with beta-1,2-mannobiose.
